Pathway figure: Model depicting the action of -dependent mir1-mediated defense to insect pests
Paper: Ethylene Contributes to maize insect resistance1-Mediated Maize Defense against the Phloem Sap-Sucking Corn Leaf Aphid. Joe Louis, et al. Plant Physiol. 2015 Sep;169(1):313-324. PMC4577432, F7

Caption: Model depicting the action of -dependent mir1-mediated defense to insect pests. Feeding by both piercing-sucking and chewing insects induce mir1 accumulation in Mp708 plants through different signaling mechanisms. Phloem sap-sucking insects rapidly induce the mir1 expression independent of but dependent on the -signaling pathway. Previous studies with chewing insects have demonstrated that acts upstream of in activating mir1-dependent defenses in maize. In addition, feeding by chewing insects activates the pathway independently of , thus contributing to mir1-mediated resistance in maize (). feeding also induces the expression of and defense-related marker genes. However, pharmacological studies indicate that mir1-mediated enhanced resistance to maize is independent of both and pathways. Furthermore, plants that were pretreated with suppressed the mir1 expression, presumably through the inactivation of and/or -dependent signaling cascades. However, available evidence does not rule out the possibility of directly modulating the activity of . Nonetheless, our data clearly suggest that acts a central node for mir1-dependent resistance to different feeding guilds of insect pests. (Positive effects are denoted with black lines ending in arrows, constitutive expression is represented with broken black lines ending in arrows, and a red line that terminates with a perpendicular bar suggests a suppressive effect).
